Organism: Homo sapiens
Source: UniProt family, family

Members (4):
- POLH, POLI, POLK, REV1

Category: DNA polymerase type-Y